JWS Online model fung1


The SBML for this model was obtained from the BioModels database (BioModels ID: BIOMD0000000067) Biomodels notes: A Synthetic Gene-Metabolic Oscillator Reference: Fung et al; Nature (2005) 435:118-122 Name of kinetic law Reaction Glycolytic flux, V_gly: nil -> AcCoA; Flux to TCA cycle/ETOH, V_TCA: AcCoA -> TCA/EtOH; HOAc ex/import,reversible, V_out: HOAc -> HOAc_E V_Pta: AcCoA + Pi -> AcP + CoA reversible, V_Ack: AcP + ADP -> OAc + ATP V_Acs: OAC + ATP -> AcCoA +PPi Acetic acid-base equillibrium, reversible, V_Ace: OAC + H -> HOAc Expression of LacI, R_LacI: nil -> LacI Expression of Acs, R_Acs: nil -> Acs Expression of Pta, R_Pta: nil -> Pta LacI degradation, R_dLacI: LacI -> nil Acs degradation, R_dAcs: Acs -> nil Pta degradation, R_dPta: Pta -> nil For this model the differential equation for V_Ace was changed from: C*(AcP*H-K_eq*OAC) with C = 100 in the supplemental material to C*(OAc*H-K_eq*HOAc) with C = 100, as in Bulter et. al; PNAS(2004),101,2299-2304 , and a value for K_eq of 5*10^-4 after communication with the authors. translated to SBML by: Lukas Endler(luen at tbi.univie.ac.at), Christoph Flamm (xtof at tbi.univie.ac.at) Biomodels Curation The model reproduces 3a of the paper for glycolytic flux Vgly = 0.5. The authors have agreed that the values on Y-axis are marked wrong and hence there is a discrepancy between model simulation results and the figure. Also, note that the values of concentration and time are in dimensionless units. The model was successfully tested on MathSBML and Jarnac. JWS Online curation: This model was curated by reproducing the figures 3A of the paper for glycolytic flux Vgly = 0.5, Vgly = 0.05, Vgly = 0.01 and Vgly = 0.001

A synthetic gene-metabolic oscillator.

  • Eileen Fung
  • Wilson W Wong
  • Jason K Suen
  • Thomas Bulter
  • Sun-gu Lee
  • James C Liao
Nature 2005; 435 (7038): 118-122
Abstract
Autonomous oscillations found in gene expression and metabolic, cardiac and neuronal systems have attracted significant attention both because of their obvious biological roles and their intriguing dynamics. In addition, de novo designed oscillators have been demonstrated, using components that are not part of the natural oscillators. Such oscillators are useful in testing the design principles and in exploring potential applications not limited by natural cellular behaviour. To achieve transcriptional and metabolic integration characteristic of natural oscillators, here we designed and constructed a synthetic circuit in Escherichia coli K12, using glycolytic flux to generate oscillation through the signalling metabolite acetyl phosphate. If two metabolite pools are interconverted by two enzymes that are placed under the transcriptional control of acetyl phosphate, the system oscillates when the glycolytic rate exceeds a critical value. We used bifurcation analysis to identify the boundaries of oscillation, and verified these experimentally. This work demonstrates the possibility of using metabolic flux as a control factor in system-wide oscillation, as well as the predictability of a de novo gene-metabolic circuit designed using nonlinear dynamic analysis.

Compartments (id, dimensions, size)
compartment Intracellular 3.0 1.0
Species (id, initial quantity, compartment)
AcCoA Acetyl-CoA 0.0 compartment (Intracellular)
AcP Acetyl phosphate 0.0 compartment (Intracellular)
Acs Acetyl-CoA synthase 0.0 compartment (Intracellular)
HOAc protonated acetate 0.0 compartment (Intracellular)
HOAc_E acetate export 0.0 compartment (Intracellular)
LacI lac repressor 0.0 compartment (Intracellular)
OAc Acetate 0.0 compartment (Intracellular)
Pta Phosphate acetyl transferase 0.0 compartment (Intracellular)

Reactions (id, equation, then rate law)
R_Acs Acetyl-CoA synthase synthesis ∅ > Acs

compartment * (alpha2 * pow(AcP / Kg2, n) / (1 + pow(AcP / Kg2, n)) + alpha0)
R_LacI LacI synthesis ∅ > LacI

compartment * (alpha1 * pow(AcP / Kg1, n) / (1 + pow(AcP / Kg1, n)) + alpha0)
R_Pta Phosphate acetyl transferase synthase ∅ > Pta

alpha3 / (1 + pow(LacI / Kg3, n)) + alpha0
R_dAcs Acs degradation Acs > ∅

compartment * kd * Acs
R_dLacI LacI degradation LacI > ∅

compartment * kd * LacI
R_dPta Pta degradation Pta > ∅

compartment * kd * Pta
V_Ace Acid-base equilibrium OAc = HOAc

compartment * C * (OAc * H - Keq * HOAc)
V_Ack Acetate kinase AcP = OAc

compartment * (kAck_f * AcP - kAck_r * OAc)
V_Acs Acetyl-CoA synthase flux OAc > AcCoA

compartment * k2 * Acs * OAc / (KM2 + OAc)
V_Pta Phosphate acetyl transferase flux AcCoA > AcP

compartment * k1 * Pta * AcCoA / (KM1 + AcCoA)
V_TCA Flux to TCA cycle AcCoA > ∅

compartment * kTCA * AcCoA
V_gly Glycolytic flux ∅ > AcCoA

compartment * S0
V_out Intercellular transport of Acetate HOAc = HOAc_E

compartment * k3 * (HOAc - HOAc_E)

Global parameters

Id Value
C 100.0
H 0.0000001
KM1 0.06
KM2 0.1
Keq 0.0005
Kg1 10.0
Kg2 10.0
Kg3 0.001
S0 0.5
alpha0 0.0
alpha1 0.1
alpha2 2.0
alpha3 2.0
k1 80.0
k2 0.8
k3 0.01
kAck_f 1.0
kAck_r 1.0
kTCA 10.0
kd 0.06
n 2.0

Local parameters

Id Value Reaction

Assignment rules

Rate rules

Algebraic rules

Trigger Assignments